ADRB2-AGTR1 complex
Homo sapiens, CORUM

Functions: G protein-coupled receptor signaling pathway; angiotensin-activated signaling pathway; adrenergic receptor signaling pathway
Cell line: HEK293FT cells
Purification: bioluminescence resonance energy transfer
Reference: PMID 33499147

Subunits (2):
- ADRB2 (adrenoceptor beta 2): Beta-2 adrenergic receptor
- AGTR1 (angiotensin II receptor type 1): Type-1 angiotensin II receptor
